4-(5-benzo(1,3)dioxol-5-yl-4-pyridin-2-yl-1H-imidazol-2-yl)benzamide
Rattus norvegicus, Comparative Toxicogenomics Database, MeSH C459179

4-(5-benzo(1,3)dioxol-5-yl-4-pyridin-2-yl-1H-imidazol-2-yl)benzamide results in decreased phosphorylation of protein:
- Smad2, Smad3 (PMID 28982980)

4-(5-benzo(1,3)dioxol-5-yl-4-pyridin-2-yl-1H-imidazol-2-yl)benzamide results in decreased expression of protein:
- Bax (PMID 28982980)

4-(5-benzo(1,3)dioxol-5-yl-4-pyridin-2-yl-1H-imidazol-2-yl)benzamide results in decreased expression of protein modified form:
- Casp3 (PMID 28982980)

Interactions in context:
- 4-(5-benzo(1,3)dioxol-5-yl-4-pyridin-2-yl-1H-imidazol-2-yl)benzamide inhibits the reaction [TAC1 protein modified form results in increased expression of ACTA2 protein] (PMID 28647476)
- 4-(5-benzo(1,3)dioxol-5-yl-4-pyridin-2-yl-1H-imidazol-2-yl)benzamide inhibits the reaction [Glucose results in increased phosphorylation of AKT1 protein] (PMID 23159718)
- 4-(5-benzo(1,3)dioxol-5-yl-4-pyridin-2-yl-1H-imidazol-2-yl)benzamide inhibits the reaction [Carbofuran results in increased expression of BAX protein] (PMID 28982980)
- 4-(5-benzo(1,3)dioxol-5-yl-4-pyridin-2-yl-1H-imidazol-2-yl)benzamide inhibits the reaction [Carbofuran results in increased expression of CASP3 protein modified form] (PMID 28982980)
- 4-(5-benzo(1,3)dioxol-5-yl-4-pyridin-2-yl-1H-imidazol-2-yl)benzamide inhibits the reaction [Carbofuran results in decreased expression of CCND1 protein] (PMID 28982980)
- 4-(5-benzo(1,3)dioxol-5-yl-4-pyridin-2-yl-1H-imidazol-2-yl)benzamide inhibits the reaction [Carbofuran results in increased expression of CDKN1A protein] (PMID 28982980)
- 4-(5-benzo(1,3)dioxol-5-yl-4-pyridin-2-yl-1H-imidazol-2-yl)benzamide inhibits the reaction [[FSHB protein co-treated with TGFB1 protein] results in increased expression of CYP11A1 protein] (PMID 21826657)
- 4-(5-benzo(1,3)dioxol-5-yl-4-pyridin-2-yl-1H-imidazol-2-yl)benzamide inhibits the reaction [Carbofuran results in decreased expression of DCX protein] (PMID 28982980)
- 4-(5-benzo(1,3)dioxol-5-yl-4-pyridin-2-yl-1H-imidazol-2-yl)benzamide inhibits the reaction [TGFB1 protein results in decreased expression of EGLN1 protein] (PMID 23466866)
- 4-(5-benzo(1,3)dioxol-5-yl-4-pyridin-2-yl-1H-imidazol-2-yl)benzamide inhibits the reaction [Glucose affects the localization of and results in increased phosphorylation of FOXO3 protein] (PMID 23159718)
- 4-(5-benzo(1,3)dioxol-5-yl-4-pyridin-2-yl-1H-imidazol-2-yl)benzamide inhibits the reaction [[FSHB protein co-treated with TGFB1 protein] results in increased abundance of Progesterone] (PMID 21826657)
- 4-(5-benzo(1,3)dioxol-5-yl-4-pyridin-2-yl-1H-imidazol-2-yl)benzamide inhibits the reaction [[FSHB protein co-treated with TGFB1 protein] results in increased expression of STAR protein] (PMID 21826657)
- 4-(5-benzo(1,3)dioxol-5-yl-4-pyridin-2-yl-1H-imidazol-2-yl)benzamide inhibits the reaction [Carbofuran results in decreased expression of RBFOX3 protein] (PMID 28982980)
- 4-(5-benzo(1,3)dioxol-5-yl-4-pyridin-2-yl-1H-imidazol-2-yl)benzamide inhibits the reaction [Potassium Iodide results in decreased expression of SLC5A5 mRNA] (PMID 38013145)
- 4-(5-benzo(1,3)dioxol-5-yl-4-pyridin-2-yl-1H-imidazol-2-yl)benzamide inhibits the reaction [Carbofuran results in increased phosphorylation of SMAD2 protein] (PMID 28982980)
- 4-(5-benzo(1,3)dioxol-5-yl-4-pyridin-2-yl-1H-imidazol-2-yl)benzamide inhibits the reaction [Carbofuran results in increased phosphorylation of SMAD3 protein] (PMID 28982980)
- 4-(5-benzo(1,3)dioxol-5-yl-4-pyridin-2-yl-1H-imidazol-2-yl)benzamide inhibits the reaction [Patulin results in increased expression of SNAI1 protein] (PMID 34896196)
- 4-(5-benzo(1,3)dioxol-5-yl-4-pyridin-2-yl-1H-imidazol-2-yl)benzamide inhibits the reaction [Glucose results in decreased expression of SOD2 mRNA] (PMID 23159718)
- 4-(5-benzo(1,3)dioxol-5-yl-4-pyridin-2-yl-1H-imidazol-2-yl)benzamide inhibits the reaction [Glucose results in decreased expression of SOD2 protein] (PMID 23159718)
- 4-(5-benzo(1,3)dioxol-5-yl-4-pyridin-2-yl-1H-imidazol-2-yl)benzamide inhibits the reaction [Patulin results in increased expression of TGFB1 protein] (PMID 34896196)
- 4-(5-benzo(1,3)dioxol-5-yl-4-pyridin-2-yl-1H-imidazol-2-yl)benzamide inhibits the reaction [TGFB1 protein results in increased expression of TRPM7 protein] (PMID 25150141)
- 4-(5-benzo(1,3)dioxol-5-yl-4-pyridin-2-yl-1H-imidazol-2-yl)benzamide inhibits the reaction [Patulin results in increased expression of VIM protein] (PMID 34896196)

Effects on cell and tissue processes:
- 4-(5-benzo(1,3)dioxol-5-yl-4-pyridin-2-yl-1H-imidazol-2-yl)benzamide inhibits the reaction [Tobacco Smoke Pollution results in increased activation of protein kinase B activity], in Lung, Fibroblasts, Cells, Cultured (PMID 30572104)
- 4-(5-benzo(1,3)dioxol-5-yl-4-pyridin-2-yl-1H-imidazol-2-yl)benzamide inhibits the reaction [Carbofuran results in decreased central nervous system neuron differentiation], in Dentate Gyrus, Neural Stem Cells (PMID 28982980)
- 4-(5-benzo(1,3)dioxol-5-yl-4-pyridin-2-yl-1H-imidazol-2-yl)benzamide inhibits the reaction [Carbofuran results in decreased central nervous system neuron differentiation], in Hippocampus, Neural Stem Cells, Spheroids, Cellular (PMID 28982980)
- 4-(5-benzo(1,3)dioxol-5-yl-4-pyridin-2-yl-1H-imidazol-2-yl)benzamide results in increased central nervous system neuron differentiation, in Dentate Gyrus, Neural Stem Cells (PMID 28982980)
- 4-(5-benzo(1,3)dioxol-5-yl-4-pyridin-2-yl-1H-imidazol-2-yl)benzamide results in increased central nervous system neuron differentiation, in Hippocampus, Neural Stem Cells, Spheroids, Cellular (PMID 28982980)
- 4-(5-benzo(1,3)dioxol-5-yl-4-pyridin-2-yl-1H-imidazol-2-yl)benzamide inhibits the reaction [TAC1 protein modified form results in increased lipid droplet disassembly], in Hepatic Stellate Cells, Cell Line (PMID 28647476)
- 4-(5-benzo(1,3)dioxol-5-yl-4-pyridin-2-yl-1H-imidazol-2-yl)benzamide inhibits the reaction [Carbofuran results in increased positive regulation of apoptotic process], in Hippocampus (PMID 28982980)
- 4-(5-benzo(1,3)dioxol-5-yl-4-pyridin-2-yl-1H-imidazol-2-yl)benzamide results in decreased positive regulation of apoptotic process, in Hippocampus (PMID 28982980)
- 4-(5-benzo(1,3)dioxol-5-yl-4-pyridin-2-yl-1H-imidazol-2-yl)benzamide inhibits the reaction [Tobacco Smoke Pollution results in increased positive regulation of cell population proliferation], in Lung, Fibroblasts, Cells, Cultured (PMID 30572104)
- 4-(5-benzo(1,3)dioxol-5-yl-4-pyridin-2-yl-1H-imidazol-2-yl)benzamide inhibits the reaction [Tobacco Smoke Pollution results in increased positive regulation of collagen biosynthetic process], in Lung, Fibroblasts, Cells, Cultured (PMID 30572104)
- 4-(5-benzo(1,3)dioxol-5-yl-4-pyridin-2-yl-1H-imidazol-2-yl)benzamide inhibits the reaction [TAC1 protein modified form results in increased positive regulation of hepatic stellate cell activation], in Hepatic Stellate Cells, Cell Line (PMID 28647476)
- 4-(5-benzo(1,3)dioxol-5-yl-4-pyridin-2-yl-1H-imidazol-2-yl)benzamide inhibits the reaction [TAC1 protein modified form results in increased positive regulation of hepatic stellate cell proliferation], in Hepatic Stellate Cells, Cell Line (PMID 28647476)
- 4-(5-benzo(1,3)dioxol-5-yl-4-pyridin-2-yl-1H-imidazol-2-yl)benzamide inhibits the reaction [Carbofuran results in decreased positive regulation of neuroblast proliferation], in Hippocampus, Neural Stem Cells, Spheroids, Cellular (PMID 28982980)
- 4-(5-benzo(1,3)dioxol-5-yl-4-pyridin-2-yl-1H-imidazol-2-yl)benzamide inhibits the reaction [Carbofuran results in decreased positive regulation of neuroblast proliferation], in Dentate Gyrus, Neural Stem Cells (PMID 28982980)
- 4-(5-benzo(1,3)dioxol-5-yl-4-pyridin-2-yl-1H-imidazol-2-yl)benzamide results in increased positive regulation of neuroblast proliferation, in Dentate Gyrus, Neural Stem Cells (PMID 28982980)
- 4-(5-benzo(1,3)dioxol-5-yl-4-pyridin-2-yl-1H-imidazol-2-yl)benzamide results in increased positive regulation of neuroblast proliferation, in Hippocampus, Neural Stem Cells, Spheroids, Cellular (PMID 28982980)
- 4-(5-benzo(1,3)dioxol-5-yl-4-pyridin-2-yl-1H-imidazol-2-yl)benzamide inhibits the reaction [Tobacco Smoke Pollution results in increased positive regulation of pathway-restricted SMAD protein phosphorylation], in Lung, Fibroblasts, Cells, Cultured (PMID 30572104)
- 4-(5-benzo(1,3)dioxol-5-yl-4-pyridin-2-yl-1H-imidazol-2-yl)benzamide inhibits the reaction [Glucose results in increased reactive oxygen species metabolic process], in Kidney, Mesangial Cells, Cell Line (PMID 23159718)
